Equation: L-saccharopine + NADP(+) + H2O = (S)-2-amino-6-oxohexanoate + L-glutamate + NADPH + H(+)
Left side:
- L-saccharopine [L-saccharopinate(1−)]: CHEBI:57951; formula C11H19N2O6, charge -1; SMILES [NH3+][C@@H](CCCC[NH2+][C@@H](CCC(=O)[O-])C(=O)[O-])C(=O)[O-]
- NADP(+) [NADP(3−)]: CHEBI:58349; formula C21H25N7O17P3, charge -3; SMILES NC(=O)c1ccc[n+]([C@@H]2O[C@H](COP(=O)([O-])OP(=O)([O-])OC[C@H]3O[C@@H](n4cnc5c(N)ncnc54)[C@H](OP(=O)([O-])[O-])[C@@H]3O)[C@@H](O)[C@H]2O)c1
- H2O [water]: CHEBI:15377; formula H2O, charge 0; SMILES O
Right side:
- (S)-2-amino-6-oxohexanoate [L-allysine zwitterion]: CHEBI:58321; formula C6H11NO3, charge 0; SMILES [NH3+][C@@H](CCCC=O)C(=O)[O-]
- L-glutamate [L-glutamate(1−)]: CHEBI:29985; formula C5H8NO4, charge -1; SMILES [NH3+][C@@H](CCC(=O)[O-])C(=O)[O-]
- NADPH [NADPH(4−)]: CHEBI:57783; formula C21H26N7O17P3, charge -4; SMILES NC(=O)C1=CN([C@@H]2O[C@H](COP(=O)([O-])OP(=O)([O-])OC[C@H]3O[C@@H](n4cnc5c(N)ncnc54)[C@H](OP(=O)([O-])[O-])[C@@H]3O)[C@@H](O)[C@H]2O)C=CC1
- H(+) [hydron]: CHEBI:15378; formula H, charge 1; SMILES [H+]
Reaction SMILES (left to right): [NH3+][C@@H](CCCC[NH2+][C@@H](CCC(=O)[O-])C(=O)[O-])C(=O)[O-].NC(=O)C1=CC=C[N+]([C@@H]2O[C@H](COP(=O)([O-])OP(=O)([O-])OC[C@H]3O[C@@H](N4C=NC5=C4N=CN=C5N)[C@H](OP(=O)([O-])[O-])[C@@H]3O)[C@@H](O)[C@H]2O)=C1.[H]O[H]>>[H]C(=O)CCC[C@H]([NH3+])C(=O)[O-].[NH3+][C@@H](CCC(=O)[O-])C(=O)[O-].NC(=O)C1=CN([C@@H]2O[C@H](COP(=O)([O-])OP(=O)([O-])OC[C@H]3O[C@@H](N4C=NC5=C4N=CN=C5N)[C@H](OP(=O)([O-])[O-])[C@@H]3O)[C@@H](O)[C@H]2O)C=CC1.[H+]
Status: approved, chemically balanced.

Enzymes curated in Swiss-Prot (4 proteins, 4 organisms):
- Dictyostelium discoideum (Social amoeba): sdh (Q54NG9)
- Pyricularia oryzae (strain 70-15 / ATCC MYA-4617 / FGSC 8958) (Rice blast fungus) (Magnaporthe oryzae): LYS3 (Q9P4R4)
- Saccharomyces cerevisiae (strain ATCC 204508 / S288c) (Baker's yeast): LYS9 (P38999)
- Schizosaccharomyces pombe (strain 972 / ATCC 24843) (Fission yeast): lys9 (O59711)

Literature: PMID:4380448, PMID:11080625

Enzyme classification: EC 1.5.1.10, saccharopine dehydrogenase (NADP(+), L-glutamate-forming)
Gene Ontology function: GO:0004755 saccharopine dehydrogenase (NADP+, L-glutamate-forming) activity
Cross-references: MetaCyc RXN3O-127; KEGG R02315
Rhea entry RHEA:10020.
